Relations of Homo sapiens AIDA in Comparative Toxicogenomics Database, through Pathway Commons
Gene-to-gene relations here were derived automatically, often by joining two papers through a shared chemical. They need not mean that one gene acts on the other.

AIDA has its expression controlled by FGF2 [PMID 37664457]; INS [PMID 28628672].
AIDA has its state changed by AQP7 [PMID 11972053, 32406909]; AQP9 [PMID 11972053, 19341753, 32406909]; AS3MT [PMID 28537708, 32406909]; CTSL [PMID 23968587, 32406909]; GSTO1 [PMID 16930657, 32406909]; PNP [PMID 12928150, 19248796, 32406909]; SLCO1B1 [PMID 16479312, 32406909].
AIDA is affected by (-)-epigallocatechin 3-gallate [PMID 22079256]; 17beta-hydroxy-17-methylestra-4,9,11-trien-3-one [PMID 17010196]; 3-isobutyl-1-methyl-7H-xanthine [PMID 28628672]; 4,4'-sulfonyldiphenol [PMID 34186270]; N(alpha)-methyl-L-tryptophan [PMID 31054353]; Salinomycin [PMID 19682730]; aristolochic acid A [PMID 33212167]; arsenite(3-) [PMID 32406909]; bisphenol A [PMID 28628672]; bisphenol F [PMID 28628672]; butanal [PMID 26079696]; chloropicrin [PMID 26352163]; dexamethasone [PMID 28628672]; dicrotophos [PMID 28302478]; disodium selenite [PMID 18175754]; doxorubicin [PMID 29803840]; indometacin [PMID 28628672]; ivermectin [PMID 32959892]; paracetamol [PMID 22230336]; potassium chromate [PMID 22079256]; temozolomide [PMID 31758290].
AIDA is in a complex with G3BP1.